# FASN
Organism: Homo sapiens

Complexes listed under this subunit:
1. FASN, AASDHPPT [PDB; PDB:2cg5]
2. FASN x2 [PDB; PDB:4w9n, PDB:4z49, PDB:2jfk, PDB:8vm0, PDB:9b80, PDB:8vmc, PDB:8eyk, PDB:8eyi]